Nona-2,6-dienal (cpd05407) in ModelSEED biochemistry

formula C9H14O, charge 0, mass 138.0; SMILES CC/C=C\CC/C=C/C=O; InChIKey HZYHMHHBBBSGHB-ODYTWBPASA-N

Synonyms: (2E,6Z)-2,6-nonadienal; (2E,6Z)-non-2,6-dienal; (2E,6Z)-nona-2,6-dienal; (2E,6Z)-nonadienal; (E,Z)-2,6-nonadienal; 2,6-Nonadienal, (2E,6Z)-; cucumber aldehyde; trans-2,cis-6-nonadienal

KEGG C08499; MetaCyc CPD-21295; ChEBI 7610

Formed in:
- 9(S)-HPOT => Nona-2,6-dienal + 9-Oxononanoic acid (rxn48187)
- NADP + (2E,6Z)-nona-2,6-dien-1-ol <=> NADPH + H+ + Nona-2,6-dienal (rxn54455)